Synthetic pathway for the compounds (4a–4f)
Novel 4-Thiazolidinone Derivatives as Anti-Infective Agents: Synthesis, Characterization, and Antimicrobial Evaluation. Amit Gupta, et al. Biochem Res Int. 2016;2016:8086762. PMC4746384, F1

Text mining of the figure suggests these Homo sapiens genes: AR, DCC
